Pathway figure: Relationship Between Vitamin D and Infections Including COVID-19: Any Hopes?
Paper: The Relationship Between Vitamin D and Infections Including COVID-19: Any Hopes?. Rbab Taha, et al. Int J Gen Med. 2021;14:3849-3870. PMC8318784, F3

Caption: The Classical RAS Pathway, The Counterbalance Regulatory Pathway, and the role of vitamin D in controlling the RAS pathway. Note: Some of the data is from Biesalski.
